idebenone
Canis lupus familiaris, Comparative Toxicogenomics Database, MeSH C036619

Effects on cell and tissue processes:
- idebenone inhibits the reaction [NAD affects membrane lipid catabolic process], in Brain, Mitochondria (PMID 2871147)
